Salvigenin alleviates ferroptosis and pyroptosis in myocardial ischemia/reperfusion models by inhibiting the NLRP3 pathway
Salvigenin alleviates ferroptosis and pyroptosis in myocardial ischemia/reperfusion models by inhibiting the NLRP3 pathway. Wenrong Su, et al. Biomed Eng Online. 2026;25(NA). PMC13097952, F7

An overview of the mechanisms whereby Salvigenin (SGN) targets the NLRP3 pathway to regulate ferroptosis and pyroptosis in myocardial ischemia–reperfusion models

Text mining of the figure suggests these Homo sapiens genes: NLRP3, SLC7A11, GPX4
Text mining of the figure suggests these Mus musculus genes: Nlrp3, Slc7a11, Gpx4, Il1
